EC 3.1.1.8: cholinesterase (BRENDA) (part 5 of 26)
Reaction: an acylcholine + H2O = choline + a carboxylate

Substrates and products (continued):
- butyrylthiocholine + H2O -> thiocholine + butyrate; further papers [Caselli 2006a, Kamal 2007, Takahashi 2010, Huang 2010, Chen 2011, Kovarik 2010, Valbonesi 2011, Wolkmer 2010, Saxena 2018, Alkanaimsh 2019, Pope 2015, Fogle 2016, Sultana 2017, Wieckowska 2015, Liu 2017, Mohammed 2017, Nakayama 2017, Corbin 2018, Rodriguez-Fuentes 2016, Dafferner 2017, Yang 2017, Begum 2018, Altaf 2018, Albendin 2017, Lockridge 2018]
- butyrylthiocholine + H2O -> thiocholine + butyrate; further papers [Terali 2018, Rozengart 2017, Kosak 2018, Petrov 2018]
- butyrylthiocholine + H2O -> thiocholine + butyrate (1.4-15.8% activity compared to acetylthiocholine); Palaemon serratus [Frasco 2010]
- butyrylthiocholine + H2O -> thiocholine + butyrate (74% activity compared to acetylthiocholine); Lumbriculus variegatus [Chuiko 2011]
- butyrylthiocholine + H2O -> thiocholine + butyrate (best enzyme for the wild type enzyme); Homo sapiens [Yang 2010]
- butyrylthiocholine + H2O -> thiocholine + butyrate (butyrylthiocholine iodide, low activity); Diopatra neapolitana [Mennillo 2017]
- butyrylthiocholine + H2O -> thiocholine + butyrate (histochemic activity detection); Homo sapiens [Macdonald 2017]
- butyrylthiocholine + H2O -> thiocholine + butyrate (increasing activity with substrates in the following order: acetylthiocholine, propionylthiocholine, butyrylthiocholine); Rattus norvegicus [Yildiz 2004]
- butyrylthiocholine + H2O -> thiocholine + butyrate (low activity); Potamopyrgus antipodarum, Valvata piscinalis [Gagnaire 2008]
- butyrylthiocholine + H2O -> thiocholine + butyrate (preferred substrate); Lumbriculus variegatus [Kristoff 2006]
- butyrylthiocholine + H2O -> thiocholine + butyrate (substrate as butyrylthiocholine iodide); Homo sapiens [Groner 2007]
- butyrylthiocholine + H2O -> thiocholine + butyrate (substrate is butyrylthiocholine iodide, activity detection using 5,5'-dithio-bis(2-nitrobenzoic acid) colorimetric assay and measurement of the absorbance at 412 nm); Homo sapiens [Zorbaz 2018]
- butyrylthiocholine chloride + H2O -> ?; Equus caballus [Jung 2009, Jung 2010]
- butyrylthiocholine iodide + H2O -> ?; Oreochromis niloticus [Suganthy 2010]
- butyrylthiocholine iodide + H2O -> butyrate + thiocholine iodide; Rattus norvegicus [Dave 2000]
- butyrylthiocholine iodide + H2O -> butyrate + thiocholine iodide (detection with 5,5'-dithio-bis-2-nitrobenzoic acid, i.e. DTNB); Homo sapiens, Rattus norvegicus [Rizzo 2009, Belluti 2008, Jia 2008]
- butyrylthiocholine iodide + H2O -> thiocholine + butyrate; Eisenia andrei, Mus musculus [Caselli 2006b, Ko 2007]
- butyrylthiocholine iodide + H2O -> thiocholine iodide + butyrate; Equus caballus, Gallotia galloti, Homo sapiens, Oncorhynchus kisutch, Oncorhynchus keta, Salmo salar, Berryteuthis magister, Oncorhynchus gorbuscha, Oncorhynchus nerka, Mus musculus [Golicnik 2002, Sanchez-Hernandez 2002, Nachon 2002, Garcia-Ayllon 2001, Ashani 2004, Kovalev 2004, Fernandez-Gomez 2010]
- butyrylthiocholinium chloride + H2O -> ?; Equus caballus [Orhan 2009]
- bytyrylhiocholine + H2O -> thiocholine + butyrate; Rattus norvegicus [Boeck 2002]
- cocaine + H2O -> ?; Rattus norvegicus, Equus sp. [Boeck 2002, Koetzner 2002]
- cocaine + H2O -> ecgonine methyl ester + benzoate (cv. EC 3.1.1.1); Homo sapiens [Geyer 2008]
- crotonylcholine + H2O -> crotonate + choline; Equus caballus [Brown 1981]
- D-butyryl-alpha-methylcholine + H2O -> butanoate + alpha-methylcholine; Homo sapiens, Equus caballus [Brown 1981]
- D-butyryl-beta-methylcholine + H2O -> butanoate + beta-methylcholine; Homo sapiens, Equus caballus [Brown 1981]
- echothiophate + H2O -> ? (substrate for mutant enzyme G117H); Homo sapiens [Nachon 2011]
- ethyl ([2-[bis(propan-2-yl)amino]ethyl]-sulfanyl)(methyl)phosphinate + H2O -> ? (substrate for mutant enzyme G117H); Homo sapiens [Nachon 2011]
- ethyl n-butyrate + H2O -> ethanol + n-butanoate; Oryctolagus cuniculus [Rush 1980]
- ethyl n-butyrate + H2O -> ethanol + n-butanoate (poor substrate); Pseudomonas aeruginosa [Nagasawa 1976]
- formylthiocholine + H2O -> thiocholine + formate (via formation of the tetrahedral intermediate, measurement of heavy atom kinetic isotope effects); Equus caballus [Fogle 2016]
- heroin + H2O -> 6-monoacetylmorphine + acetate; Homo sapiens [Kim 2018]
- indophenyl acetate + H2O -> ?; Equus caballus [Rozengart 2010, Basova 2010]
- indophenylacetate + H2O -> ?; Todarodes pacificus [Basova 2010]
- indophenylacetate + H2O -> indophenol + acetate; Equus sp. [Rozengart 2002]
- isoamyl isovalerate + H2O -> isopentanol + isopentanoate (poor substrate); Pseudomonas aeruginosa [Nagasawa 1976]
- isoamyl n-butyrate + H2O -> isopentanol + n-butanoate; Pseudomonas aeruginosa [Nagasawa 1976]
- isoamyl propionate + H2O -> isopentanol + propanoate; Pseudomonas aeruginosa [Nagasawa 1976]
- isobutyl isovalerate + H2o -> isobutanol + isopentanoate (poor substrate); Pseudomonas aeruginosa [Nagasawa 1976]
- isobutyl n-butyrate + H2O -> isobutanol + n-butanoate; Pseudomonas aeruginosa [Nagasawa 1976]
- isobutyl propionate + H2O -> isobutanol + propanoate (poor substrate); Pseudomonas aeruginosa [Nagasawa 1976]
- L-butyryl-alpha-methylcholine + H2O -> butanoate + alpha-methylcholine; Homo sapiens, Equus caballus [Brown 1981]
- L-butyryl-beta-methylcholine + H2O -> butanoate + beta-methylcholine; Homo sapiens, Equus caballus [Brown 1981]
- methyl n-butyrate + H2O -> methanol + n-butanoate (poor substrate); Pseudomonas aeruginosa [Nagasawa 1976]
- methyl n-valerate + H2O -> methanol + n-pentanoate (poor substrate); Pseudomonas aeruginosa [Nagasawa 1976]
- n-amyl acetate + H2O -> n-pentanol + acetate (poor substrate); Pseudomonas aeruginosa [Nagasawa 1976]
- n-amyl n-butyrate + H2O -> n-pentanol + n-butanoate (good substrate); Pseudomonas aeruginosa [Nagasawa 1976]
- n-butyl acetate + H2O -> n-butanol + acetate (poor substrate); Pseudomonas aeruginosa [Nagasawa 1976]
- n-butyl n-butyrate + H2O -> n-butanol + n-butanoate (poor substrate); Pseudomonas aeruginosa [Nagasawa 1976]
- n-hexyl acetate + H2O -> n-hexanol + acetate (poor substrate); Pseudomonas aeruginosa [Nagasawa 1976]
- N-methyl-(7-dimethylcarbamoxy)quinolinium iodide + H2O -> ? (atypical and usual enzyme); Homo sapiens [Lockridge 1978]
- N-methylindoxyl acetate + H2O -> N-methylindole + acetate; Homo sapiens [Masson 2002]
- O-ethyl-O-(4-nitrophenyl)-phenylphosphonothioate + H2O -> ?; Homo sapiens [Schallreuter 2007]
- o-nitrophenylacetate + H2O -> ?; Palaemon serratus [Frasco 2008]
- o-nitrophenylbutyrate + H2O -> o-nitrophenol + butanoate (atypical and usual enzyme); Homo sapiens [Lockridge 1978]
- phenyl acetate + H2O -> phenol + acetate; Equus caballus [Rozengart 2010]
- phenylpropionate + H2O -> phenol + propanoate; Oryctolagus cuniculus [Rush 1980]
- phenylthioacetate + H2O -> phenol + thioacetate; Oryctolagus cuniculus [Rush 1980]
- phenylthiobutyrate + H2O -> phenol + thiobutyrate; Oryctolagus cuniculus [Rush 1980]
- phenylthiopropionate + H2O -> phenol + thiopropanoate; Oryctolagus cuniculus [Rush 1980]
- propionyl choline + H2O -> propionate + choline (preferred substrate); Rattus norvegicus [Dave 2000]
- propionylcholine + H2O -> propanoate + choline; Pseudomonas aeruginosa, Pseudomonas aeruginosa Kitasato / ATCC 25102 [Garber 1980]
- propionylcholine + H2O -> propanoate + choline (good substrate); Pseudomonas aeruginosa [Nagasawa 1976]
- propionylcholine + H2O -> propanoate + choline (propionylcholine chloride); Gallus gallus [Saeed 1980]
- propionylthiocholine + H2O -> ?; Homo sapiens [Katalinic 2010]
- propionylthiocholine + H2O -> ? (detection by 5,5-dithiobis(2-nitrobenzoic acid)); Homo sapiens [Mikami 2008]
- propionylthiocholine + H2O -> propanoate + thiocholine; Vigna radiata var. radiata, Solanum melongena, Pseudomonas aeruginosa, Sus scrofa, Oreochromis niloticus [Riov 1973, Fluck 1975, Nagasawa 1976, Chemnitius 1992, Rodriguez-Fuentes 2004]
- propionylthiocholine + H2O -> propanoate + thiocholine (propionylthiocholine iodide); Gallus gallus [Saeed 1980]
- propionylthiocholine + H2O -> propanoate + thiocholine (propylthiocholine); Homo sapiens, Oryctolagus cuniculus [Reiner 1995, Rush 1980]
- propionylthiocholine + H2O -> thiocholine + propanoate; Pseudomonas aeruginosa [Domenech 1991]
- propionylthiocholine + H2O -> thiocholine + propionate; Equus caballus, Oncorhynchus kisutch, Oncorhynchus keta, Salmo salar, Berryteuthis magister, Oncorhynchus gorbuscha, Oncorhynchus nerka, Potamopyrgus antipodarum, Valvata piscinalis, Lumbricus terrestris, Lumbricus castaneus, Aporrectodea nocturna, Aporrectodea caliginosa, Aporrectodea rosea, Eisenia andrei, Anguilla anguilla, Homo sapiens, Sus scrofa, Sparus aurata, Todarodes pacificus [Wierdl 2000, Kovalev 2004, Gagnaire 2008, Rault 2007, Caselli 2006a, Valbonesi 2011, Saxena 2018, Albendin 2017, Rozengart 2017]
- propionylthiocholine + H2O -> thiocholine + propionate (40.6-43.5% activity compared to acetylthiocholine); Palaemon serratus [Frasco 2010]
- propionylthiocholine + H2O -> thiocholine + propionate (80% activity compared to acetylthiocholine); Lumbriculus variegatus [Chuiko 2011]
- propionylthiocholine + H2O -> thiocholine + propionate (best substrate); Rattus norvegicus [Boeck 2002]
- propionylthiocholine + H2O -> thiocholine + propionate (increasing activity with substrates in the following order: acetylthiocholine, propionylthiocholine, butyrylthiocholine); Rattus norvegicus [Yildiz 2004]
- propionylthiocholine + H2O -> thiocholine + propionate (propionylthiocholine iodide, preferred substrate); Diopatra neapolitana [Mennillo 2017]
- propionylthiocholine iodide + H2O -> thiocholine + propionate (preferred substrate); Eisenia andrei [Caselli 2006b]
- S-butyrylthiocholine + H2O -> butyrate + thiocholine; Homo sapiens [Yoon 2013]
- S-butyrylthiocholine iodide + H2O -> butyrate + thiocholine iodide (detection with 5,5'-dithio-bis-2-nitrobenzoic acid, i.e. DTNB); Sus scrofa [Worek 2008]
- sarin + H2O -> ? (substrate for mutant enzyme G117H); Homo sapiens [Nachon 2011]
- sebacyldicholine + H2O -> sebacic acid + choline (high activity, monitoring the dicholine substrates, the monocholine intermediates, the dicarboxylic acid and choline products by mass spectrometry, sebacyldicholine is hydrolyzed at both choline ester sites, though hydrolysis of dicholine is faster than hydrolysis of monocholine, overview); Homo sapiens [Grigoryan 2008a]
- succinyl dicholine dichloride + H2O -> ? (liver cholinesterase 1 and 2 no substrate); Gallus gallus [Saeed 1980]
- succinyl dicholine dichloride + H2O -> ? (yolk cholinesterase 1 and 2 and blood plasma cholinesterase poor substrate); Gallus gallus [Saeed 1980]
- succinylcholine + H2O -> succinate + choline; Homo sapiens, Equus caballus [Brown 1981]
- succinylcholine + H2O -> succinate + choline (succinylcholine chloride); Equus caballus [Kovacs 1982]
- succinyldithiocholine + H2O -> ?; Homo sapiens [Brown 1981]
- succinylmonocholine + H2O -> succinate + choline; Homo sapiens [Brown 1981]
- succinylthiocholine + H2O -> thiocholine + succinate; Homo sapiens [Masson 2001]
- valerylthiocholine + H2O -> pentanoate + thiocholine; Oryctolagus cuniculus [Rush 1980]

References:
[Reiner 1995] Reiner, E.; Simeon-Rudolf, V.; Skrinjaric-Spoljar, M. Catalytic properties and distribution profiles of paraoxonase and cholinesterase phenotypes in human sera (1995), Toxicol. Lett., 82/83, 447-452.
[Riov 1973] Riov, J.; Jaffe, M.J. Cholinesterases from plant tissues (1973), Plant Physiol., 51, 520-528.
[Fluck 1975] Fluck, R.A.; Jaffe, M.J. Cholinesterase from plant tissues. VI. Preliminary characterization of the enzyme from Solanum melongena L. and Zea mays L. (1975), Biochim. Biophys. Acta, 410, 130-134.
[Nagasawa 1976] Nagasawa, T.; Sugisaki, H.; Tani, Y.; Ogata, K. Purification and characterization of butyrylcholine-hydrolyzing enzyme from Pseudomonas polycolor (1976), Biochim. Biophys. Acta, 429, 817-827.
[Lockridge 1978] Lockridge, O.; La Du, B.N. Comparison of atypical and usual human serum cholinesterase (1978), J. Biol. Chem., 253, 361-366.
[Saeed 1980] Saeed, A.; De Boeck, St.; Debruyne, I.; Wouters, J.; Stockx, J. Hen's egg yolk cholinesterase (1980), Biochim. Biophys. Acta, 614, 389-399.
[Rush 1980] Rush, R.S.; Main, A.R.; Miller, S.K.; Kilpatrick, B.F. Resolution and purification of two monomeric butyrylcholinesterases from rabbit liver (1980), J. Biol. Chem., 255, 7155-7160.
[Brown 1981] Brown, S.S.; Kalow, W.; Pilz, W.; Whittaker, M.; Woronick, C.L. The plasma cholinesterase: a new perspective (1981), Adv. Clin. Chem., 22, 1-123.
[Kovacs 1982] Kovacs, K.; Szajani, B.; Boross, L. Preparation and properties of a novel immobilized cholinesterase (1982), J. Appl. Biochem., 4, 11-18.
[Chemnitius 1992] Chemnitius, J.M.; Chemnitius, G.C.; Haselmeyer, K.H.; Kreuzer, H.; Zech, R. Cholinesterases of heart muscle (1992), Biochem. Pharmacol., 43, 823-829.
[Golicnik 2002] Golicnik, M.; Sinko, G.; Simeon-Rudolf, V.; Grubic, Z.; Stojan, J. Kinetic Model of ethopropazine Interaction with horse serum butyrylcholinesterase and its docking into the active site (2002), Arch. Biochem. Biophys., 398, 23-31.
[Wierdl 2000] Wierdl, M.; Morton, C.L.; Danks, M.K.; Potter, P.M. Isolation and characterization of a cDNA encoding a horse liver butyrylcholinesterase: evidence for CPT-11 drug activation (2000), Biochem. Pharmacol., 59, 773-781.
[Boeck 2002] Boeck, A.T.; Schopfer, L.M.; Lockridge, O. DNA sequence of butyrylcholinesterase from the rat: expression of the protein and characterization of the properties of rat butyrylcholinesterase (2002), Biochem. Pharmacol., 63, 2101-2110.
[Masson 2001] Masson, P.; Xie, W.; Froment, M.T.; Lockridge, O. Effects of mutations of active site residues and amino acids interacting with the W loop on substrate activation of butyrylcholinesterase (2001), Biochim. Biophys. Acta, 1544, 166-176.
[Masson 2002] Masson, P.; Froment, M.T.; Fort, S.; Ribes, F.; Bec, N.; Balny, C.; Schopfer, L.M. Butyrylcholinesterase-catalyzed hydrolysis of N-methylindoxyl acetate: analysis of volume changes upon reaction and hysteretic behavior (2002), Biochim. Biophys. Acta, 1597, 229-243.
[Koetzner 2002] Koetzner, L.; Woods, J.H. Characterization of equine butyrylcholinesterase disposition in the mouse (2002), Drug Metab. Dispos., 30, 724-730.
[Sanchez-Hernandez 2002] Sanchez-Hernandez, J.C.; Sanchez, B.M. Lizard cholinesterases as biomarkers of pesticide exposure: Enzymological characterization (2002), Environ. Toxicol. Chem., 21, 2319-2325.
[Nachon 2002] Nachon, F.; Nicolet, Y.; Viguie, N.; Masson, P.; Fontecilla-Camps, J.C.; Lockridge, O. Engineering of a monomeric and low-glycosylated form of human butyrylcholinesterase: expression, purification, characterization and crystallization (2002), Eur. J. Biochem., 269, 630-637.
[Rozengart 2002] Rozengart, E.V.; Basova, N.E.; Suvorov, A.A.; Khovanskikh, A.E. Indophenol chromogenic substrates of cholinesterases of different origin (2002), J. Evol. Biochem. Physiol., 38, 16-23.
[Garcia-Ayllon 2001] Garcia-Ayllon, M.S.; Saez-Valero, J.; Munoz-Delgado, E.; Vidal, C.J. Identification of hybrid cholinesterase forms consisting of acetyl- and butyrylcholinesterase subunits in human glioma (2001), Neuroscience, 107, 199-208.
[Yildiz 2004] Yildiz, O.; Bodur, E.; Cokugras, A.N.; Ozer, N. Partial purification and characterization of soluble isoform of butyrylcholinesterase from rat intestine (2004), Protein J., 23, 143-151.
[Ashani 2004] Ashani, Y.; Segev, O.; Balan, A. The effect of fluoride on the scavenging of organophosphates by human butyrylcholinesterase in buffer solutions and human plasma (2004), Toxicol. Appl. Pharmacol., 194, 90-99.
[Dave 2000] Dave, K.R.; Syal, A.R.; Katyare, S.S. Tissue cholinesterases. A comparative study of their kinetic properties (2000), Z. Naturforsch. C, 55, 100-108.
[Domenech 1991] Domenech, C.E.; Garrido, M.N.; Lisa, T.A. Pseudomonas aeruginosa cholinesterase and phosphorylcholine phosphatase: two enzymes contributing to corneal infection (1991), FEMS Microbiol. Lett., 66, 131-135.
[Kovalev 2004] Kovalev, N.N.; Rozengart, E.V.; Chepkasova, A.I. Comparative study of substrate-inhibitor specificity of brain cholinesterase activity of pacific salmon fish of the Salmonidae family (2004), J. Evol. Biochem. Physiol., 40, 258-263.
[Garber 1980] Garber, N.; Nachshon, I. Localization of cholinesterase in Pseudomonas aeruginosa strain K (1980), J. Gen. Microbiol., 117, 279-283.
[Rodriguez-Fuentes 2004] Rodriguez-Fuentes, G.; Gold-Bouchot, G. Characterization of cholinesterase activity from different tissues of Nile tilapia (Oreochromis niloticus) (2004), Mar. Environ. Res., 58, 505-509.
[Schallreuter 2007] Schallreuter, K.U.; Gibbons, N.C.; Elwary, S.M.; Parkin, S.M.; Wood, J.M. Calcium-activated butyrylcholinesterase in human skin protects acetylcholinesterase against suicide inhibition by neurotoxic organophosphates (2007), Biochem. Biophys. Res. Commun., 355, 1069-1074.
[Gagnaire 2008] Gagnaire, B.; Geffard, O.; Xuereb, B.; Margoum, C.; Garric, J. Cholinesterase activities as potential biomarkers: Characterization in two freshwater snails, Potamopyrgus antipodarum (Mollusca, Hydrobiidae, Smith 1889) and Valvata piscinalis (Mollusca, Valvatidae, Mueller 1774) (2008), Chemosphere, 71, 553-560.
[Rault 2007] Rault, M.; Mazzia, C.; Capowiez, Y. Tissue distribution and characterization of cholinesterase activity in six earthworm species (2007), Comp. Biochem. Physiol. B, 147B, 340-346.
[Caselli 2006a] Caselli, F.; Gastaldi, L.; Gambi, N.; Fabbri, E. In vitro characterization of cholinesterases in the earthworm Eisenia andrei (2006), Comp. Biochem. Physiol. C, 143, 416-421.
[Caselli 2006b] Caselli, F.; Gastaldi, L.; Gambi, N.; Fabbri, E. In vitro characterization of cholinesterases in the earthworm Eisenia andrei (2006), Comp. Biochem. Physiol. C, 143C, 416-421.
[Ko 2007] Ko, S.O.; Kim, T.H.; Lee, H.K.; Lee, J.C.; Cho, E.S. Temporospatial localization of acetylcholinesterase activity in the dental epithelium during mouse tooth development (2007), Life Sci., 81, 1235-1240.
[Groner 2007] Groner, E.; Ashani, Y.; Schorer-Apelbaum, D.; Sterling, J.; Herzig, Y.; Weinstock, M. The kinetics of inhibition of human acetylcholinesterase and butyrylcholinesterase by two series of novel carbamates (2007), Mol. Pharmacol., 71, 1610-1617.
[Kamal 2007] Kamal, M.A.; Klein, P.; Luo, W.; Li, Y.; Holloway, H.W.; Tweedie, D.; Greig, N.H. Kinetics of human serum butyrylcholinesterase inhibition by a novel experimental alzheimer therapeutic, dihydrobenzodioxepine cymserine (2007), Neurochem. Res., 33, 745-753.
[Kristoff 2006] Kristoff, G.; Guerrero, N.V.; de DAngelo, A.M.; Cochon, A.C. Inhibition of cholinesterase activity by azinphos-methyl in two freshwater invertebrates: Biomphalaria glabrata and Lumbriculus variegatus (2006), Toxicology, 222, 185-194.
[Grigoryan 2008a] Grigoryan, H.; Halebyan, G.; Lefebvre, B.; Brasme, B.; Masson, P. Mechanism of hydrolysis of dicholine esters with long polymethylene chain by human butyrylcholinesterase (2008), Biochim. Biophys. Acta, 1784, 1818-1824.
[Geyer 2008] Geyer, B.C.; Woods, R.R.; Mor, T.S. Increased organophosphate scavenging in a butyrylcholinesterase mutant (2008), Chem. Biol. Interact., 175, 376-379.
[Rizzo 2009] Rizzo, S.; Cavalli, A.; Ceccarini, L.; Bartolini, M.; Belluti, F.; Bisi, A.; Andrisano, V.; Recanatini, M.; Rampa, A. Structure-activity relationships and binding mode in the human acetylcholinesterase active site of pseudo-irreversible inhibitors related to xanthostigmine (2009), ChemMedChem, 4, 670-679.
[Belluti 2008] Belluti, F.; Piazzi, L.; Bisi, A.; Gobbi, S.; Bartolini, M.; Cavalli, A.; Valenti, P.; Rampa, A. Design, synthesis, and evaluation of benzophenone derivatives as novel acetylcholinesterase inhibitors (2008), Eur. J. Med. Chem., 44, 1341-1348.
[Jia 2008] Jia, P.; Sheng, R.; Zhang, J.; Fang, L.; He, Q.; Yang, B.; Hu, Y. Design, synthesis and evaluation of galanthamine derivatives as acetylcholinesterase inhibitors (2008), Eur. J. Med. Chem., 44, 772-784.
[Mikami 2008] Mikami, L.R.; Wieseler, S.; Souza, R.L.; Schopfer, L.M.; Nachon, F.; Lockridge, O.; Chautard-Freire-Maia, E.A. Five new naturally occurring mutations of the BCHE gene and frequencies of 12 butyrylcholinesterase alleles in a Brazilian population (2008), Pharmacogenet. Genomics, 18, 213-218.
[Worek 2008] Worek, F.; Aurbek, N.; Wetherell, J.; Pearce, P.; Mann, T.; Thiermann, H. Inhibition, reactivation and aging kinetics of highly toxic organophosphorus compounds: Pig versus minipig acetylcholinesterase (2008), Toxicology, 244, 35-41.
[Jung 2009] Jung, H.A.; Lee, E.J.; Kim, J.S.; Kang, S.S.; Lee, J.H.; Min, B.S.; Choi, J.S. Cholinesterase and BACE1 inhibitory diterpenoids from Aralia cordata (2009), Arch. Pharm. Res., 32, 1399-1408.
[Jung 2010] Jung, H.A.; Jung, Y.J.; Hyun, S.K.; Min, B.S.; Kim, D.W.; Jung, J.H.; Choi, J.S. Selective cholinesterase inhibitory activities of a new monoterpene diglycoside and other constituents from Nelumbo nucifera stamens (2010), Biol. Pharm. Bull., 33, 267-272.
[Katalinic 2010] Katalinic, M.; Rusak, G.; Domacinovic Barovic, J.; Sinko, G.; Jelic, D.; Antolovic, R.; Kovarik, Z. Structural aspects of flavonoids as inhibitors of human butyrylcholinesterase (2010), Eur. J. Med. Chem., 45, 186-192.
[Orhan 2009] Orhan, I.; Senol, F.; Kartal, M.; Dvorska, M.; Zemlicka, M.; Smejkal, K.; Mokry, P. Cholinesterase inhibitory effects of the extracts and compounds of Maclura pomifera (Rafin.) Schneider (2009), Food Chem. Toxicol., 47, 1747-1751.
[Suganthy 2010] Suganthy, N.; Karutha Pandian, S.; Pandima Devi, K. Neuroprotective effect of seaweeds inhabiting South Indian coastal area (Hare Island, Gulf of Mannar Marine Biosphere Reserve): Cholinesterase inhibitory effect of Hypnea valentiae and Ulva reticulata (2010), Neurosci. Lett., 468, 216-219.
[Frasco 2008] Frasco, M.; Fournier, D.; Carvalho, F.; Guilhermino, L. Does mercury interact with the inhibitory effect of dichlorvos on Palaemon serratus (Crustacea: Decapoda) cholinesterase? (2008), Sci. Total Environ., 404, 88-93.
[Nachon 2011] Nachon, F.; Carletti, E.; Wandhammer, M.; Nicolet, Y.; Schopfer, L.; Masson, P.; Lockridge, O. X-ray crystallographic snapshots of reaction intermediates in the G117H mutant of human butyrylcholinesterase, a nerve agent target engineered into a catalytic bioscavenger (2011), Biochem. J., 434, 73-82.
[Chuiko 2011] Chuiko, G.; Lapkina, L.; Podgornaya, V. Substrate-inhibitory analysis of the cholinesterase in the freshwater oligochaete Lumbriculus variegatus (O.F. Mueller, 1773; Lumbriculidae, Oligochaeta) (2011), Biochem. Syst. Ecol., 39, 169-174.
[Frasco 2010] Frasco, M.F.; Erzen, I.; Stojan, J.; Guilhermino, L. Localization and properties of cholinesterases in the common prawn (Palaemon serratus): A kinetic-histochemical study (2010), Biol. Bull., 218, 1-5.
[Takahashi 2010] Takahashi, J.; Hijikuro, I.; Kihara, T.; Murugesh, M.; Fuse, S.; Tsumura, Y.; Akaike, A.; Niidome, T.; Takahashi, T.; Sugimoto, H. Design, synthesis and evaluation of carbamate-modified (-)-N1-phenethylnorphysostigmine derivatives as selective butyrylcholinesterase inhibitors (2010), Bioorg. Med. Chem. Lett., 20, 1721-1723.
[Huang 2010] Huang, L.; Luo, Z.; He, F.; Lu, J.; Li, X. Synthesis and biological evaluation of a new series of berberine derivatives as dual inhibitors of acetylcholinesterase and butyrylcholinesterase (2010), Bioorg. Med. Chem., 18, 4475-4484.
[Chen 2011] Chen, X.; Tikhonova, I.G.; Decker, M. Probing the mid-gorge of cholinesterases with spacer-modified bivalent quinazolinimines leads to highly potent and selective butyrylcholinesterase inhibitors (2011), Bioorg. Med. Chem., 19, 1222-1235.
[Yang 2010] Yang, W.; Xue, L.; Fang, L.; Chen, X.; Zhan, C. Characterization of a high-activity mutant of human butyrylcholinesterase against (-)-cocaine (2010), Chem. Biol. Interact., 187, 148-152.
[Kovarik 2010] Kovarik, Z.; Katalinic, M.; Sinko, G.; Binder, J.; Holas, O.; Jung, Y.; Musilova, L.; Jun, D.; Kuca, K. Pseudo-catalytic scavenging: Searching for a suitable reactivator of phosphorylated butyrylcholinesterase (2010), Chem. Biol. Interact., 187, 167-171.
[Valbonesi 2011] Valbonesi, P.; Brunelli, F.; Mattioli, M.; Rossi, T.; Fabbri, E. Cholinesterase activities and sensitivity to pesticides in different tissues of silver European eel, Anguilla anguilla (2011), Comp. Biochem. Physiol. C, 154, 353-359.
[Rozengart 2010] Rozengart, E.; Basova, N. Activatory effect of substrates on the cholinesterase catalysis (2010), Dokl. Biochem. Biophys., 430, 7-10.
[Wolkmer 2010] Wolkmer, P.; Lopes, S.T.; Franciscato, C.; da Silva, A.S.; Traesel, C.K.; Siqueira, L.C.; Pereira, M.E.; Monteiro, S.G.; Mazzanti, C.M. Trypanosoma evansi: cholinesterase activity in acutely infected Wistar rats (2010), Exp. Parasitol., 125, 251-255.
[Basova 2010] Basova, N.; Rozengart, E. How various substrates activate the process of enzymatic hydrolysis by different cholinesterases (2010), J. Evol. Biochem. Physiol., 46, 580-584.
[Fernandez-Gomez 2010] Fernandez-Gomez, F.; Munoz-Delgado, E.; Montenegro, M.; Campoy, F.; Vidal, C.; Jordan, J. Cholinesterase activity in brain of senescence-accelerated-resistant mouse SAMR1 and its variation in brain of senescence-accelerated-prone mouse SAMP8 (2010), J. Neurosci. Res., 88, 155-166.
[Yoon 2013] Yoon, Y.K.; Ali, M.A.; Wei, A.C.; Choon, T.S.; Khaw, K.Y.; Murugaiyah, V.; Osman, H.; Masand, V.H. Synthesis, characterization, and molecular docking analysis of novel benzimidazole derivatives as cholinesterase inhibitors (2013), Bioorg. Chem., 49, 33-39.
[Saxena 2018] Saxena, A.; Belinskaya, T.; Schopfer, L.M.; Lockridge, O. Characterization of butyrylcholinesterase from porcine milk (2018), Arch. Biochem. Biophys., 652, 38-49 .
[Alkanaimsh 2019] Alkanaimsh, S.; Corbin, J.; Kailemia, M.; Karuppanan, K.; Rodriguez, R.; Lebrilla, C.; McDonald, K.; Nandi, S. Purification and site-specific N-glycosylation analysis of human recombinant butyrylcholinesterase from Nicotiana benthamiana (2019), Biochem. Eng. J., 142, 58-67 .
[Pope 2015] Pope, C.; Uchea, C.; Flynn, N.; Poindexter, K.; Geng, L.; Brimijoin, W.S.; Hartson, S.; Ranjan, A.; Ramsey, J.D.; Liu, J. In vitro characterization of cationic copolymer-complexed recombinant human butyrylcholinesterase (2015), Biochem. Pharmacol., 98, 531-539 .
[Fogle 2016] Fogle, E.J.; Marlier, J.F.; Stillman, A.; Gao, X.; Rao, Y.; Robins, L.I. An investigation into the butyrylcholinesterase-catalyzed hydrolysis of formylthiocholine using heavy atom kinetic isotope effects (2016), Bioorg. Chem., 65, 57-60 .
[Sultana 2017] Sultana, N.; Sarfraz, M.; Tanoli, S.T.; Akram, M.S.; Sadiq, A.; Rashid, U.; Tariq, M.I. Synthesis, crystal structure determination, biological screening and docking studies of N1-substituted derivatives of 2,3-dihydroquinazolin-4(1H)-one as inhibitors of cholinesterases (2017), Bioorg. Chem., 72, 256-267 .
[Wieckowska 2015] Wieckowska, A.; Wieckowski, K.; Bajda, M.; Brus, B.; Salat, K.; Czerwinska, P.; Gobec, S.; Filipek, B.; Malawska, B. Synthesis of new N-benzylpiperidine derivatives as cholinesterase inhibitors with beta-amyloid anti-aggregation properties and beneficial effects on memory in vivo (2015), Bioorg. Med. Chem., 23, 2445-2457 .
[Liu 2017] Liu, Z.; Fang, L.; Zhang, H.; Gou, S.; Chen, L. Design, synthesis and biological evaluation of multifunctional tacrine-curcumin hybrids as new cholinesterase inhibitors with metal ions-chelating and neuroprotective property (2017), Bioorg. Med. Chem., 25, 2387-2398 .
[Mohammed 2017] Mohammed, A.; Sneathen, J.; Frojen, S.G.; Kuo, L.; Dupureur, C.M. Stereospecific cholinesterase inhibition by O,S-diethylphenylphosphonothioate (2017), Bioorg. Med. Chem., 25, 3053-3058 .
[Nakayama 2017] Nakayama, K.; Schwans, J.P.; Sorin, E.J.; Tran, T.; Gonzalez, J.; Arteaga, E.; McCoy, S.; Alvarado, W. Synthesis, biochemical evaluation, and molecular modeling studies of aryl and arylalkyl di-n-butyl phosphates, effective butyrylcholinesterase inhibitors (2017), Bioorg. Med. Chem., 25, 3171-3181 .
[Corbin 2018] Corbin, J.M.; Kailemia, M.J.; Cadieux, C.L.; Alkanaimsh, S.; Karuppanan, K.; Rodriguez, R.L.; Lebrilla, C.B.; Cerasoli, D.M.; McDonald, K.A.; Nandi, S. Purification, characterization, and N-glycosylation of recombinant butyrylcholinesterase from transgenic rice cell suspension cultures (2018), Biotechnol. Bioeng., 115, 1301-1310 .
[Rodriguez-Fuentes 2016] Rodriguez-Fuentes, G.; Marin-Lopez, V.; Hernandez-Marquez, E. Cholinesterases in Gambusia yucatana biochemical characterization and its relationship with sex and total length (2016), Bull. Environ. Contam. Toxicol., 97, 776-780 .
[Dafferner 2017] Dafferner, A.J.; Lushchekina, S.; Masson, P.; Xiao, G.; Schopfer, L.M.; Lockridge, O. Characterization of butyrylcholinesterase in bovine serum (2017), Chem. Biol. Interact., 266, 17-27 .
[Kim 2018] Kim, K.; Yao, J.; Jin, Z.; Zheng, F.; Zhan, C.G. Kinetic characterization of cholinesterases and a therapeutically valuable cocaine hydrolase for their catalytic activities against heroin and its metabolite 6-monoacetylmorphine (2018), Chem. Biol. Interact., 293, 107-114 .
[Yang 2017] Yang, S.H.; Sun, Q.; Xiong, H.; Liu, S.Y.; Moosavi, B.; Yang, W.C.; Yang, G.F. Discovery of a butyrylcholinesterase-specific probe via a structure-based design strategy (2017), Chem. Commun. (Camb.), 53, 3952-3955 .
[Mennillo 2017] Mennillo, E.; Casu, V.; Tardelli, F.; De Marchi, L.; Freitas, R.; Pretti, C. Suitability of cholinesterase of polychaete Diopatra neapolitana as biomarker of exposure to pesticides In vitro characterization (2017), Comp. Biochem. Physiol. C, 191, 152-159 .
[Begum 2018] Begum, S.; Nizami, S.S.; Mahmood, U.; Masood, S.; Iftikhar, S.; Saied, S. In-vitro evaluation and in-silico studies applied on newly synthesized amide derivatives of N-phthaloylglycine as butyrylcholinesterase (BChE) inhibitors (2018), Comput. Biol. Chem., 74, 212-217 .
[Altaf 2018] Altaf, A.A.; Hamayun, M.; Lal, B.; Tahir, M.N.; Holder, A.A.; Badshah, A.; Crans, D.C. Ferrocene-based anilides synthesis, structural characterization and inhibition of butyrylcholinesterase (2018), Dalton Trans., 47, 11769-11781 .
[Albendin 2017] Albendin, G.; Arellano, J.M.; Manuel-Vez, M.P.; Sarasquete, C.; Arufe, M.I. Characterization and in vitro sensitivity of cholinesterases of gilthead seabream (Sparus aurata) to organophosphate pesticides (2017), Fish Physiol. Biochem., 43, 455-464 .
[Macdonald 2017] Macdonald, I.R.; Maxwell, S.P.; Reid, G.A.; Cash, M.K.; DeBay, D.R.; Darvesh, S. Quantification of butyrylcholinesterase activity as a sensitive and specific biomarker of Alzheimers disease (2017), J. Alzheimers Dis., 58, 491-505 .
[Lockridge 2018] Lockridge, O.; David, E.; Schopfer, L.M.; Masson, P.; Brazzolotto, X.; Nachon, F. Purification of recombinant human butyrylcholinesterase on Hupresin? (2018), J. Chromatogr. B, 1102-1103, 109-115 .
[Terali 2018] Terali, K.; Dalmizrak, O.; Hoti, Q.; Ozer, N. Evaluation of the inhibitory effect of abamectin on mammalian butyrylcholinesterase enzyme kinetic and molecular docking studies (2018), J. Environ. Sci. Health B, 8, 1-6 .
[Rozengart 2017] Rozengart, E.; Yagodina, O.; Basova, N.; Saakov, V. Substrate-inhibitor specificity of cholinesterase and monoamine oxydase from optic ganglia of the pacific squid Todarodes pacificus and commander squid Berryteuthis magister (2017), J. Evol. Biochem. Physiol., 53, 111-122 .
[Zorbaz 2018] Zorbaz, T.; Malinak, D.; Marakovic, N.; Macek Hrvat, N.; Zandona, A.; Novotny, M.; Skarka, A.; Andrys, R.; Benkova, M.; Soukup, O.; Katalinic, M.; Kuca, K.; Kovarik, Z.; Musilek, K. Pyridinium oximes with ortho-positioned chlorine moiety exhibit improved physicochemical properties and efficient reactivation of human acetylcholinesterase inhibited by several nerve agents (2018), J. Med. Chem., 61, 10753-10766 .
[Kosak 2018] Kosak, U.; Brus, B.; Knez, D.; Zakelj, S.; Trontelj, J.; Pislar, A.; Sink, R.; Jukic, M.; Zivin, M.; Podkowa, A.; Nachon, F.; Brazzolotto, X.; Stojan, J.; Kos, J.; Coquelle, N.; Salat, K.; Colletier, J.P.; Gobec, S. The magic of crystal structure-based inhibitor optimization development of a butyrylcholinesterase inhibitor with picomolar affinity and in vivo activity (2018), J. Med. Chem., 61, 119-139 .
[Petrov 2018] Petrov, K.A.; Kharlamova, A.D.; Lenina, O.A.; Nurtdinov, A.R.; Sitdykova, M.E.; Ilyin, V.I.; Zueva, I.V.; Nikolsky, E.E. Specific inhibition of acetylcholinesterase as an approach to decrease muscarinic side effects during myasthenia gravis treatment (2018), Sci. Rep., 8, 304 .